MTFMT (Homo sapiens): relations recorded in Comparative Toxicogenomics Database

MTFMT is affected by (-)-epigallocatechin 3-gallate [PMID 22079256]; Copper [PMID 20971185]; Lactic Acid [PMID 30851411]; atrazine [PMID 22378314]; copper(II) sulfate [PMID 19549813]; cyclosporin A [PMID 25562108]; paracetamol [PMID 25704631, 31059760]; potassium chromate [PMID 22079256]; thapsigargin [PMID 22378314]; tunicamycin [PMID 22378314]; urethane [PMID 28818685].